# NsrR regulon

Organism: Vibrio fischeri ES114
Source: RegPrecise 3
Regulator type: Transcription factor
Regulation mode: repressor
Size: 4 genes in 4 operons
Method: comparative genomics reconstruction; positions are relative to the first gene's start codon

Regulated operons:
- nnrS. Site: CATGCATAAAAAATACATG at -75 (score 5.7). Genes: nnrS (VF_A0439): NnrS protein involved in response to NO.
- aox. Site: GGTGTATTTTAAATGCAAC at -41 (score 5.3). Genes: aox (VF_0578): Alternative oxidase 2, mitochondrial precursor (EC 1.-.-.-).
- nsrR. Sites: GGTGTATTTATAATGTATG at -90 (score 5.2); GTTGTATCTAAAATATATC at -65 (score 5). Genes: nsrR (VF_2315): Nitrite-sensitive transcriptional repressor NsrR.
- hmp. Sites: GATATATTTTAGATACAAC at -60 (score 5); CATACATTATAAATACACC at -35 (score 5.2). Genes: hmp (VF_2316): Flavohemoprotein (Hemoglobin-like protein) (Flavohemoglobin) (Nitric oxide dioxygenase) (EC 1.14.12.17).

Biological process: Nitrosative stress response
Effector: Nitric oxide
Regulator family: Rrf2
Regulator locus tag: VF_2315
Regulog: NsrR - Vibrionales
